Curated chemical-gene interactions, Comparative Toxicogenomics Database
Organism: organism not stated

Interactions in context:
- Manganese affects the reaction [the compound binds to LRRK2 protein] (PMID 20205471)
- the compound binds to and results in increased activity of P2RX1 protein (PMID 17728465)
- the compound binds to and results in increased activity of [P2RX3 protein binds to P2RX2 protein] (PMID 17728465)

Compound: alpha,beta-methyleneadenosine 5'-triphosphate (MeSH C002630)
